Organism: Streptococcus pyogenes serotype M12 (strain MGAS9429)

Member: Phosphatidylglycerol--prolipoprotein diacylglyceryl transferase, gene lgt (MGAS9429_Spy0476), UniProt Q1JMT5, EC 2.5.1.145
  L-cysteinyl-[prolipoprotein] + a 1,2-diacyl-sn-glycero-3-phospho-(1'-sn-glycerol) = an S-1,2-diacyl-sn-glyceryl-L-cysteinyl-[prolipoprotein] + sn-glycerol 1-phosphate + H(+) [RHEA:56712]
  Location: Cell membrane; Multi-pass membrane protein
  Evidence for the pathway: by sequence model

Pathway: lipoprotein biosynthesis (diacylglyceryl transfer) (protein modification) in Streptococcus pyogenes serotype M12 (strain MGAS9429).
